Pathway figure: Network summary of microbial-metabolite association
Paper: Temperature-dependent shifts in gut microbiota and metabolome of olive flounder (Paralichthys olivaceus): implications for cold-water aquaculture expansion and probiotic applications. Che-Chun Chen, et al. Anim Microbiome. 2025;7(NA). PMC12079817, F9

Caption: The network summary of microbial-metabolite association. Colored squares represent metabolic pathways. Diamonds and circles depict metabolites and microbes, respectively, that have shown significant differences in abundance. Nodes frames are colored red and blue to indicate up-regulation and down-regulation, respectively. Connections between nodes are illustrated with lines, where red and blue lines represent positive and negative correlations, respectively. Darker shades of red and blue lines denote correlations that are significantly strong
